Ozone (part 32 of 32)
Mus musculus, Comparative Toxicogenomics Database, MeSH D010126

- [[Ozone results in increased leukocyte migration involved in inflammatory response] which results in increased extracellular vesicle] which results in increased expression of MIR22 mRNA, in Lung (PMID 34558223)
- Ozone results in increased extracellular vesicle biogenesis, in Lung (PMID 34558223)
- [Ozone affects fatty acid biosynthetic process] which results in increased abundance of Arachidonic Acid, in Lung (PMID 34175951)
- [Ozone affects fatty acid biosynthetic process] which results in increased abundance of Docosahexaenoic Acids, in Lung (PMID 34175951)
- NFE2L2 protein affects the reaction [[Ozone affects glutathione metabolic process] which results in increased abundance of Glutathione], in Lung (PMID 23766849)
- Ozone affects glutathione metabolic process, in Lung (PMID 23766849)
- [Ozone affects glutathione metabolic process] which results in increased abundance of Glutathione, in Lung (PMID 23766849)
- [[Antigens, Dermatophagoides co-treated with Ozone] results in increased glycosphingolipid biosynthetic process] which results in increased abundance of Glycosphingolipids, in Lung (PMID 36331340)
- [Air Pollutants results in increased abundance of [Ozone co-treated with Soot]] which affects hydrogen peroxide metabolic process, in Lung (PMID 34911549)
- [[Air Pollutants results in increased abundance of [Ozone co-treated with Soot]] which affects hydrogen peroxide metabolic process] which results in increased abundance of Hydrogen Peroxide, in Lung (PMID 34911549)
- [Ozone affects icosanoid biosynthetic process] which results in increased abundance of Dinoprostone, in Lung (PMID 34175951)
- [Ozone affects icosanoid biosynthetic process] which results in increased abundance of resolvin D5, in Lung (PMID 34175951)
- GSK1210151A inhibits the reaction [Ozone results in increased immunoglobulin production], in Lung (PMID 28322577)
- Ozone results in increased immunoglobulin production, in Lung (PMID 28322577)
- ferric ammonium citrate inhibits the reaction [Ozone results in increased inflammatory response], in Lung (PMID 24862973)
- Glyburide inhibits the reaction [Ozone results in increased inflammatory response], in Lung (PMID 32167222)
- Ozone affects inflammatory response, in Lung (PMID 22300504)
- Ozone results in increased inflammatory response, in Lung (PMID 24862973, 26342085, 32167222)
- [SFTPD protein results in decreased susceptibility to Ozone] which affects inflammatory response, in Lung (PMID 36376488)
- TLR4 protein affects the reaction [Ozone affects inflammatory response], in Lung (PMID 22300504)
- Ozone affects iron ion homeostasis, in Liver (PMID 24862973)
- Ozone affects iron ion homeostasis, in Lung (PMID 24862973)
- [Ozone co-treated with ferric ammonium citrate] affects iron ion homeostasis, in Liver (PMID 24862973)
- [APP results in increased susceptibility to Ozone] which results in decreased learning or memory (PMID 26116027)
- [PSEN1 results in increased susceptibility to Ozone] which results in decreased learning or memory (PMID 26116027)
- CCR2 gene mutant form inhibits the reaction [Ozone results in increased leukocyte chemotaxis involved in inflammatory response], in Lung, Macrophages (PMID 27837169)
- Ozone results in increased leukocyte chemotaxis involved in inflammatory response, in Lung, Macrophages (PMID 27837169)
- [Air Pollutants results in increased abundance of [Ozone co-treated with Soot]] which results in increased leukocyte migration involved in inflammatory response, in Lung (PMID 34911549)
- [[Air Pollutants results in increased abundance of [Ozone co-treated with Soot]] which results in increased leukocyte migration involved in inflammatory response] which results in increased neutrophil migration, in Lung (PMID 34911549)
- [Air Pollutants results in increased abundance of Ozone] which results in increased leukocyte migration involved in inflammatory response, in Lung (PMID 34911549)
- [[Air Pollutants results in increased abundance of Ozone] which results in increased leukocyte migration involved in inflammatory response] which results in increased neutrophil migration, in Lung (PMID 34911549)
- NFE2L2 protein affects the reaction [Ozone results in increased leukocyte migration involved in inflammatory response], in Lung (PMID 23766849)
- Ozone affects leukocyte migration involved in inflammatory response, in Lung, Monocytes, Macrophages (PMID 35866636)
- Ozone results in increased leukocyte migration involved in inflammatory response, in Brain, Leukocytes (PMID 29385576)
- Ozone results in increased leukocyte migration involved in inflammatory response, in Lung (PMID 23766849, 34558223)
- [Ozone results in increased leukocyte migration involved in inflammatory response] which results in increased lymphocyte migration, in Lung, Lymphocytes (PMID 23766849)
- [Ozone results in increased leukocyte migration involved in inflammatory response] which results in increased neutrophil migration, in Lung, Neutrophils (PMID 23766849)
- [Ozone results in increased leukocyte migration involved in inflammatory response] which results in increased neutrophil migration, in Lung (PMID 34558223)
- [Air Pollutants results in increased abundance of Ozone] which results in increased lipid catabolic process, in Pulmonary Alveoli (PMID 25010831)
- [alpha-Tocopherol co-treated with SB 239063] inhibits the reaction [[Ovalbumin co-treated with Ozone] results in increased lipid catabolic process], in Lung (PMID 29284473)
- NFE2L2 protein affects the reaction [[Ozone affects lipid catabolic process] which results in increased abundance of Thiobarbituric Acid Reactive Substances], in Lung (PMID 23766849)
- [Ovalbumin co-treated with Ozone] results in increased lipid catabolic process, in Lung (PMID 29284473)
- Ozone affects lipid catabolic process, in Lung (PMID 23766849)
- [Ozone affects lipid catabolic process] which results in increased abundance of Thiobarbituric Acid Reactive Substances, in Lung (PMID 23766849)
- [Ozone co-treated with Ovalbumin] results in increased lipid catabolic process, in Lung (PMID 29499403)
- Ozone promotes the reaction [Ovalbumin results in increased lipid catabolic process], in Lung (PMID 25287866)
- sodium bisulfide inhibits the reaction [[Air Pollutants results in increased abundance of Ozone] which results in increased lipid catabolic process], in Pulmonary Alveoli (PMID 25010831)
- Ozone affects lipid oxidation, in Lung (PMID 22300504)
- Ozone results in decreased lung alveolus development, in Alveolar Epithelial Cells (PMID 39798125)
- Ozone results in increased macrophage activation, in Lung, Macrophages (PMID 35201360, 38897669)
- NR1H4 gene mutant form promotes the reaction [[Ozone results in increased macrophage activation involved in immune response] which results in increased positive regulation of inflammatory response], in Lung (PMID 32984886)
- [Ozone results in increased macrophage activation involved in immune response] which results in increased negative regulation of inflammatory response, in Lung (PMID 32984886)
- [Ozone results in increased macrophage activation involved in immune response] which results in increased positive regulation of inflammatory response, in Lung (PMID 32984886)
- [Soot co-treated with Ozone] results in increased macrophage activation involved in immune response, in Lung, Macrophages, Alveolar (PMID 36303316)
- [[Ozone results in increased oxidation of Particulate Matter] which results in increased chemical synthesis of Aerosols] which affects maternal behavior (PMID 25361045)
- [[Ozone results in increased oxidation of Vehicle Emissions] which results in increased chemical synthesis of Aerosols] which affects maternal behavior (PMID 25361045)
- Ozone results in increased membrane lipid catabolic process, in Epidermis (PMID 9129228, 9214574)
- Ozone results in increased microglia differentiation, in Limbic System (PMID 29385576)
- Ozone results in increased mitochondrial DNA replication, in Lung (PMID 27993944)
- Ozone results in increased mitotic S phase, in Lung, Macrophages (PMID 38897669)
- Ozone results in increased monocyte activation, in Blood (PMID 27240593)
- Ozone results in increased monocyte activation, in Intra-Abdominal Fat (PMID 27240593)
- ADIPOQ protein inhibits the reaction [[Air Pollutants results in increased abundance of Ozone] which results in increased monocyte extravasation], in Pulmonary Alveoli (PMID 22474022)
- [Air Pollutants results in increased abundance of Ozone] which results in decreased monocyte extravasation, in Pulmonary Alveoli (PMID 22066571)
- [Air Pollutants results in increased abundance of Ozone] which results in increased monocyte extravasation, in Pulmonary Alveoli (PMID 22474022, 23019345, 25010831)
- [Ovalbumin co-treated with [Air Pollutants results in increased abundance of Ozone]] results in increased monocyte extravasation, in Pulmonary Alveoli (PMID 24188200)
- Ozone results in increased monocyte extravasation, in Pulmonary Alveoli (PMID 26135595)
- PRDX1 promotes the reaction [[Air Pollutants results in increased abundance of Ozone] which results in increased monocyte extravasation], in Pulmonary Alveoli (PMID 23019345)
- sodium bisulfide inhibits the reaction [[Air Pollutants results in increased abundance of Ozone] which results in increased monocyte extravasation], in Pulmonary Alveoli (PMID 25010831)
- TNFRSF1A affects the reaction [[Air Pollutants results in increased abundance of Ozone] which results in increased monocyte extravasation], in Pulmonary Alveoli (PMID 22066571)
- [Vehicle Emissions results in increased abundance of Ozone] which results in increased monocyte extravasation, in Pulmonary Alveoli (PMID 21355040)
- [Air Pollutants results in increased abundance of [Ozone co-treated with Soot]] which results in decreased NADH dehydrogenase (ubiquinone) activity, in Lung, Mitochondria (PMID 34911549)
- [Air Pollutants results in increased abundance of Ozone] which results in decreased NADH dehydrogenase (ubiquinone) activity, in Lung, Mitochondria (PMID 34911549)
- [Air Pollutants results in increased abundance of [Soot co-treated with Ozone]] which results in decreased NADH dehydrogenase (ubiquinone) activity, in Lung, Mitochondria (PMID 34911549)
- [Air Pollutants results in increased abundance of [Ozone co-treated with Soot]] which results in increased necrotic cell death, in Lung, Bronchi, Epithelial Cells (PMID 34911549)
- [Air Pollutants results in increased abundance of Ozone] which results in increased necrotic cell death, in Lung, Bronchi, Epithelial Cells (PMID 34911549)
- [Air Pollutants results in increased abundance of [Ozone co-treated with Soot]] which results in decreased negative regulation of heart rate, in Heart (PMID 20540624)
- Ozone results in increased negative regulation of insulin secretion, in Blood (PMID 27240593)
- Ozone results in increased negative regulation of T cell proliferation, in Blood, CD4-Positive T-Lymphocytes (PMID 27240593)
- Ozone results in increased negative regulation of T cell proliferation, in Intra-Abdominal Fat, CD4-Positive T-Lymphocytes (PMID 27240593)
- Ozone results in increased neutrophil activation involved in immune response, in Lung, Neutrophils (PMID 31626304)
- [Soot co-treated with Ozone] results in increased neutrophil activation involved in immune response, in Lung, Neutrophils (PMID 36303316)
- ADIPOQ protein inhibits the reaction [[Air Pollutants results in increased abundance of Ozone] which results in increased neutrophil extravasation], in Pulmonary Alveoli (PMID 22474022)
- [Air Pollutants results in increased abundance of Ozone] promotes the reaction [Ovalbumin results in increased neutrophil extravasation], in Pulmonary Alveoli (PMID 23747851, 24188200)
- [Air Pollutants results in increased abundance of Ozone] which results in increased neutrophil extravasation, in Lung (PMID 28891433)
- [Air Pollutants results in increased abundance of Ozone] which results in increased neutrophil extravasation, in Pulmonary Alveoli (PMID 22474022, 23019345, 24381131)
- [Air Pollutants results in increased abundance of Ozone] which results in increased neutrophil extravasation, in Mucous Membrane (PMID 26203683)
- Budesonide inhibits the reaction [Ozone results in increased neutrophil extravasation], in Lung (PMID 28279894)
- [Dexamethasone co-treated with SB 239063] inhibits the reaction [[Air Pollutants results in increased abundance of Ozone] promotes the reaction [Ovalbumin results in increased neutrophil extravasation]], in Pulmonary Alveoli (PMID 24188200)
- IL17A protein promotes the reaction [[Air Pollutants results in increased abundance of Ozone] which results in increased neutrophil extravasation], in Pulmonary Alveoli (PMID 22474022)
- IL17A protein promotes the reaction [Ozone results in increased neutrophil extravasation], in Pulmonary Alveoli (PMID 27380433)
- [MBL1 co-treated with MBL2] promotes the reaction [[Air Pollutants results in increased abundance of Ozone] which results in increased neutrophil extravasation], in Pulmonary Alveoli (PMID 27106289)
- [Ozone co-treated with Ovalbumin] results in increased neutrophil extravasation, in Lung (PMID 29499403)
- Ozone promotes the reaction [Ovalbumin results in increased neutrophil extravasation], in Lung (PMID 29284473)
- Ozone promotes the reaction [Soot results in increased neutrophil extravasation], in Pulmonary Alveoli (PMID 27570198)
- Ozone results in increased neutrophil extravasation, in Lung (PMID 28279894)
- Ozone results in increased neutrophil extravasation, in Pulmonary Alveoli (PMID 26135595, 26752192, 27380433)
- PRDX1 promotes the reaction [[Air Pollutants results in increased abundance of Ozone] which results in increased neutrophil extravasation], in Pulmonary Alveoli (PMID 23019345)
- Progesterone inhibits the reaction [Ozone results in increased neutrophil extravasation], in Lung (PMID 28279894)
- [SB 239063 co-treated with alpha-Tocopherol] inhibits the reaction [Ozone promotes the reaction [Ovalbumin results in increased neutrophil extravasation]], in Lung (PMID 29284473)
- SB 239063 inhibits the reaction [Ozone promotes the reaction [Ovalbumin results in increased neutrophil extravasation]], in Lung (PMID 29284473)
- sodium bisulfide inhibits the reaction [[Air Pollutants results in increased abundance of Ozone] which results in increased neutrophil extravasation], in Pulmonary Alveoli (PMID 25010831, 26731380)
- TNFRSF1A affects the reaction [[Air Pollutants results in increased abundance of Ozone] which results in increased neutrophil extravasation], in Pulmonary Alveoli (PMID 22066571)
- TNFRSF1B promotes the reaction [[Air Pollutants results in increased abundance of Ozone] which results in increased neutrophil extravasation], in Pulmonary Alveoli (PMID 24823369)
- [Vehicle Emissions results in increased abundance of Ozone] which results in increased neutrophil extravasation, in Pulmonary Alveoli (PMID 21355040)
- Ozone affects neutrophil homeostasis, in Lung (PMID 33253011)
- ferric ammonium citrate inhibits the reaction [Ozone results in increased neutrophil migration], in Lung (PMID 24862973)
- Ozone results in increased neutrophil migration, in Lung (PMID 24862973, 27472835, 30848106)
- Ozone inhibits the reaction [[[Industrial Waste results in increased abundance of Water Pollutants] which co-treated with naphthenic acid] promotes the reaction [[Lipopolysaccharides co-treated with IFNG] results in increased nitric oxide biosynthetic process]], in Bone Marrow, Macrophages (PMID 21940034)
- Ozone results in increased oxidative phosphorylation, in Lung, Macrophages (PMID 38897669)
- Ozone inhibits the reaction [[[Industrial Waste results in increased abundance of Water Pollutants] which co-treated with naphthenic acid] results in decreased phagocytosis], in Bone Marrow, Macrophages (PMID 21940034)
- [Ozone affects phospholipid metabolic process] which results in increased abundance of Ceramides, in Lung (PMID 37202362)
- [Ozone affects phospholipid metabolic process] which results in increased abundance of Phosphatidylcholines, in Lung (PMID 37202362)
- [Ozone affects phospholipid metabolic process] which results in increased abundance of phosphorylethanolamine, in Lung (PMID 37202362)
- [Ozone affects phospholipid metabolic process] which results in increased abundance of Sphingomyelins, in Lung (PMID 37202362)
- [Ozone affects phospholipid metabolic process] which results in increased abundance of Triglycerides, in Lung (PMID 37202362)
- Rosiglitazone inhibits the reaction [[Ozone affects phospholipid metabolic process] which results in increased abundance of Ceramides], in Lung (PMID 37202362)
- Rosiglitazone inhibits the reaction [[Ozone affects phospholipid metabolic process] which results in increased abundance of Phosphatidylcholines], in Lung (PMID 37202362)
- Rosiglitazone inhibits the reaction [[Ozone affects phospholipid metabolic process] which results in increased abundance of phosphorylethanolamine], in Lung (PMID 37202362)
- Rosiglitazone inhibits the reaction [[Ozone affects phospholipid metabolic process] which results in increased abundance of Sphingomyelins], in Lung (PMID 37202362)
- Rosiglitazone inhibits the reaction [[Ozone affects phospholipid metabolic process] which results in increased abundance of Triglycerides], in Lung (PMID 37202362)
- Ozone results in increased positive regulation of CD4-positive, alpha-beta T cell activation, in Intra-Abdominal Fat (PMID 27240593)
- Ozone results in increased positive regulation of CD4-positive, alpha-beta T cell activation, in Blood (PMID 27240593)
- Ozone results in increased positive regulation of cell growth, in Lung, Respiratory Mucosa (PMID 27240593)
- Ozone results in increased positive regulation of cell growth, in Lung, Myocytes, Smooth Muscle (PMID 27240593)
- Ozone results in increased positive regulation of cellular extravasation, in Lung, Leukocytes (PMID 28533327)
- Ozone results in increased positive regulation of cytokine production involved in inflammatory response, in Lung (PMID 27679563, 31626304)
- Ozone results in increased positive regulation of cytokine production involved in inflammatory response, in Lung, Macrophages (PMID 35201360)
- Melatonin inhibits the reaction [Ozone promotes the reaction [Ovalbumin results in increased positive regulation of eosinophil extravasation]], in Lung (PMID 34146326)
- [NOTCH3 gene mutant form affects the susceptibility to Ozone] which results in increased positive regulation of eosinophil extravasation, in Lung, Eosinophils (PMID 25658374)
- [Ovalbumin co-treated with Ozone] results in increased positive regulation of eosinophil extravasation, in Lung (PMID 34285515)
- Ozone promotes the reaction [Ovalbumin results in increased positive regulation of eosinophil extravasation], in Lung (PMID 34146326)
- Ozone results in increased positive regulation of eosinophil extravasation, in Lung, Eosinophils (PMID 27240593)
- Ozone results in increased positive regulation of epithelial cell proliferation, in Lung, Respiratory Mucosa (PMID 27240593)
- [Ozone results in decreased abundance of Docosahexaenoic Acids metabolite] which results in increased positive regulation of inflammatory response, in Lung (PMID 29471542)
- Ozone results in increased positive regulation of inflammatory response, in Lung (PMID 29471542, 36376488)
- Ozone results in increased positive regulation of lymphocyte chemotaxis, in Lung, Lymphocytes (PMID 27240593)
- [Ovalbumin co-treated with Ozone] results in increased positive regulation of lymphocyte migration, in Lung (PMID 34285515)
- Ozone results in increased positive regulation of lymphocyte migration, in Lung, Lymphocytes (PMID 25658374)
- Ozone affects positive regulation of macrophage activation, in Lung, Macrophages, Alveolar (PMID 22300504)
- TLR4 protein affects the reaction [Ozone affects positive regulation of macrophage activation], in Lung, Macrophages, Alveolar (PMID 22300504)
- Ozone results in increased positive regulation of macrophage chemotaxis, in Lung, Macrophages, Alveolar (PMID 27240593, 28533327)
- Ozone results in increased positive regulation of macrophage chemotaxis, in Intra-Abdominal Fat, Macrophages (PMID 27240593)
- Ozone results in increased positive regulation of mast cell degranulation, in Lung (PMID 30090343)
- Vitamin E inhibits the reaction [Ozone results in increased positive regulation of mast cell degranulation], in Lung (PMID 30090343)
- [NOTCH3 gene mutant form affects the susceptibility to Ozone] which results in increased positive regulation of monocyte extravasation, in Lung, Monocytes (PMID 25658374)
- [NOTCH4 gene mutant form affects the susceptibility to Ozone] which results in increased positive regulation of monocyte extravasation, in Lung, Monocytes (PMID 25658374)
- [Ovalbumin co-treated with Ozone] results in increased positive regulation of mucus secretion, in Lung (PMID 34760922)
- Ozone promotes the reaction [Ovalbumin results in increased positive regulation of mucus secretion], in Lung (PMID 34285515)
- [APP results in increased susceptibility to Ozone] which results in increased positive regulation of neuron apoptotic process, in Neurons (PMID 26116027)
- [PSEN1 results in increased susceptibility to Ozone] which results in increased positive regulation of neuron apoptotic process, in Neurons (PMID 26116027)
- Melatonin inhibits the reaction [Ozone promotes the reaction [Ovalbumin results in increased positive regulation of neutrophil extravasation]], in Lung (PMID 34146326)
- NOTCH3 gene mutant form promotes the reaction [Ozone results in increased positive regulation of neutrophil extravasation], in Lung, Neutrophils (PMID 25658374)
- [NOTCH4 gene mutant form affects the susceptibility to Ozone] which results in increased positive regulation of neutrophil extravasation, in Lung, Neutrophils (PMID 25658374)
- NOTCH4 gene mutant form promotes the reaction [Ozone results in increased positive regulation of neutrophil extravasation], in Lung, Neutrophils (PMID 25658374)
- Ozone promotes the reaction [Ovalbumin results in increased positive regulation of neutrophil extravasation], in Lung (PMID 34146326, 34285515)
- Ozone results in increased positive regulation of neutrophil extravasation, in Lung, Neutrophils (PMID 25658374, 27240593, 28533327)
- [NOTCH4 gene mutant form affects the susceptibility to Ozone] which results in increased positive regulation of NF-kappaB transcription factor activity, in Lung (PMID 25658374)
- NR1H4 gene mutant form promotes the reaction [Ozone results in increased positive regulation of NF-kappaB transcription factor activity], in Lung (PMID 32984886)
- Ozone results in increased positive regulation of NF-kappaB transcription factor activity, in Lung (PMID 32984886)
- 3-(4-t-butylphenyl)-N-(2,3-dihydrobenzo(b)(1,4)dioxin-6-yl)acrylamide inhibits the reaction [Ozone results in increased positive regulation of response to oxidative stress], in Lung (PMID 35928613)
- A 967079 inhibits the reaction [Ozone results in increased positive regulation of response to oxidative stress], in Lung (PMID 35928613)
- Melatonin inhibits the reaction [Ozone promotes the reaction [Ovalbumin results in increased positive regulation of response to oxidative stress]], in Lung (PMID 34146326)
- Ozone promotes the reaction [Ovalbumin results in increased positive regulation of response to oxidative stress], in Lung (PMID 34146326)
- Ozone results in increased positive regulation of response to oxidative stress, in Lung (PMID 30090343, 35928613)
- Vitamin E inhibits the reaction [Ozone results in increased positive regulation of response to oxidative stress], in Lung (PMID 30090343)
- Ozone results in increased positive regulation of tyrosine phosphorylation of STAT protein, in Lung (PMID 26949510)
- [Ozone results in increased positive regulation of tyrosine phosphorylation of STAT protein] which results in increased phosphorylation of STAT3 protein, in Lung (PMID 26949510)
- NOTCH3 gene mutant form promotes the reaction [Ozone results in increased positive regulation of vascular permeability], in Lung (PMID 25658374)
- NOTCH4 gene mutant form promotes the reaction [Ozone results in increased positive regulation of vascular permeability], in Lung (PMID 25658374)
- Ozone results in increased positive regulation of vascular permeability, in Lung (PMID 25658374)
- [Soot co-treated with Ozone] results in increased production of molecular mediator involved in inflammatory response, in Lung (PMID 36303316)
- NFE2L2 protein affects the reaction [Ozone results in increased protein oxidation], in Lung (PMID 23766849)
- Ozone results in increased protein oxidation, in Lung (PMID 23766849)
- Ozone inhibits the reaction [[[Industrial Waste results in increased abundance of Water Pollutants] which co-treated with naphthenic acid] promotes the reaction [[Lipopolysaccharides co-treated with IFNG] results in increased reactive oxygen species biosynthetic process]], in Bone Marrow, Macrophages (PMID 21940034)
- Ozone results in increased reactive oxygen species biosynthetic process, in Lung (PMID 26464147)
- [Ozone affects reactive oxygen species metabolic process] which results in increased abundance of Reactive Oxygen Species, in Lung (PMID 36376488)
- [[SFTPD protein affects the susceptibility to Ozone] which affects reactive oxygen species metabolic process] which affects the abundance of Reactive Oxygen Species, in Lung (PMID 36376488)
- Ozone results in decreased regulation of blood-brain barrier permeability, in Blood-Brain Barrier (PMID 29385576)
- [Ozone affects regulation of phospholipid metabolic process] which results in increased secretion of Phospholipids, in Lung (PMID 39798125)
- ferric ammonium citrate inhibits the reaction [Ozone promotes the reaction [Methacholine Compounds results in decreased respiratory system process]], in Lung (PMID 24862973)
- Ozone affects respiratory system process, in Lung (PMID 39798125)
- Ozone promotes the reaction [Methacholine Compounds results in decreased respiratory system process], in Lung (PMID 24862973)
- Ozone results in decreased respiratory system process, in Lung (PMID 37202362)
- [Ozone results in increased susceptibility to Methacholine Compounds] which results in decreased respiratory system process, in Lung (PMID 24862973)
- Rosiglitazone inhibits the reaction [Ozone results in decreased respiratory system process], in Lung (PMID 37202362)
- [Soot co-treated with Ozone] results in decreased respiratory system process, in Lung (PMID 36303316)
- Ozone affects response to oxidative stress, in Lung (PMID 22300504)
- TLR4 protein affects the reaction [Ozone affects response to oxidative stress], in Lung (PMID 22300504)
- 3-(4-hydroxyphenyl)-4,5-dihydro-5-isoxazoleacetic acid methyl ester inhibits the reaction [Ozone results in increased T cell extravasation], in Pulmonary Alveoli (PMID 26752192)
- [Air Pollutants results in increased abundance of Ozone] which results in increased T cell extravasation, in Lung (PMID 28891433)
- [Air Pollutants results in increased abundance of Ozone] which results in increased T cell extravasation, in Pulmonary Alveoli (PMID 26731380)
- [Dexamethasone co-treated with SB 239063] inhibits the reaction [[Air Pollutants results in increased abundance of Ozone] promotes the reaction [Ovalbumin results in increased T cell extravasation]], in Pulmonary Alveoli (PMID 24188200)
- [IL2RG protein co-treated with RAG2 protein] promotes the reaction [[Air Pollutants results in increased abundance of Ozone] which results in increased T cell extravasation], in Lung (PMID 28891433)
- Ozone promotes the reaction [Ovalbumin results in increased T cell extravasation], in Lung (PMID 29284473)
- Ozone promotes the reaction [Soot results in increased T cell extravasation], in Pulmonary Alveoli (PMID 27570198)
- Ozone results in increased T cell extravasation, in Pulmonary Alveoli (PMID 26752192)
- sodium bisulfide inhibits the reaction [[Air Pollutants results in increased abundance of Ozone] which results in increased T cell extravasation], in Pulmonary Alveoli (PMID 26731380)
- [Vehicle Emissions results in increased abundance of Ozone] which results in increased T cell extravasation, in Pulmonary Alveoli (PMID 21355040)
- Ozone affects tissue remodeling, in Lung (PMID 35866636)
- Ozone results in increased transepithelial transport, in Blood-Brain Barrier (PMID 28533327)
- [Ozone results in increased transepithelial transport] which results in increased transport of SAA1 protein, in Blood-Brain Barrier (PMID 28533327)
- [Ozone results in increased transepithelial transport] which results in increased transport of SAA2 protein, in Blood-Brain Barrier (PMID 28533327)
- Ozone results in increased tumor necrosis factor production, in Lung (PMID 22300504)
